Heme O biosynthesis in Escherichia coli O1:K1 / APEC

Class: Porphyrin-containing compound metabolism

Sub-pathway: heme O from protoheme
Step 1 of 1: Protoheme IX farnesyltransferase, gene cyoE (Ecok1_03930), UniProt A1A897, EC 2.5.1.141
  heme b + (2E,6E)-farnesyl diphosphate + H2O = Fe(II)-heme o + diphosphate [RHEA:28070]
  Location: Cell inner membrane; Multi-pass membrane protein
  Function: Converts heme B (protoheme IX) to heme O by substitution of the vinyl group on carbon 2 of heme B porphyrin ring with a hydroxyethyl farnesyl side group.
  Evidence for the pathway: by sequence model
